pyruvate decarboxylation to acetyl CoA III

Organisms with evidence: Sulfurisphaera tokodaii str. 7, Methanothermobacter thermautotrophicus str. Delta H, Thermotoga maritima, Trichomonas vaginalis, Clostridium acetobutylicum, Hydrogenobacter thermophilus, Pyrococcus furiosus, Methanococcus maripaludis, Chlamydomonas reinhardtii
Source: MetaCyc

Identifier: PWY-8275
Synonyms: acetyl-CoA biosynthesis III
Pathway class: Acetyl-CoA Biosynthesis
Linked pathways: citrate -> TCA cycle I (prokaryotic); acetyl-CoA -> TCA cycle; pyruvate -> Entner-Doudoroff Pathways -> Glycolysis
Expected taxonomic range: Chlamydomonadales; Metamonada; Bacteria; Archaea

Reaction steps:
1. pyruvate + coenzyme A + 2 oxidized ferredoxin [iron-sulfur] cluster <=> acetyl-CoA + CO2 + 2 reduced ferredoxin [iron-sulfur] cluster + H+ (EC 1.2.7.1; PYRUFLAVREDUCT-RXN)
   enzyme: pyruvate:ferredoxin oxidoreductase [Sulfolobus tokodaii], encoded by ST2300 (P72578); cofactors: a [4Fe-4S] iron-sulfur cluster, thiamine diphosphate, Mg2+
   enzyme: pyruvate synthase [Methanothermobacter thermautotrophicus], encoded by porA (MTH_1739) + porB (MTH_1738) + porC (MTH_1740) + porD (MTH_1740.1); cofactors: a [4Fe-4S] iron-sulfur cluster
   enzyme: pyruvate:ferredoxin oxidoreductase, gene not recorded; cofactors: thiamine diphosphate
   enzyme: pyruvate synthase, gene not recorded
   enzyme: pyruvate:ferredoxin oxidoreductase, gene not recorded (protein α subunit + β subunit); cofactors: a [4Fe-4S] iron-sulfur cluster, thiamine diphosphate; inhibited by coenzyme A (competitive)
   enzyme: pyruvate-ferredoxin oxidoreductase, gene not recorded
   enzyme: pyruvate:ferredoxin oxidoreductase [Thermotoga maritima], encoded by porA (TM_0017) + porB (TM_0018) + porC (TM_0015) + porD (TM_0016); cofactors: a [2Fe-2S] iron-sulfur cluster, a [4Fe-4S] iron-sulfur cluster, thiamine diphosphate; inhibited by nitrite
   enzyme: pyruvate:ferredoxin oxidoreductase [Trichomonas vaginalis], encoded by pfoA (Q27088); cofactors: a [4Fe-4S] iron-sulfur cluster, thiamine diphosphate; inhibited by acetyl-CoA (competitive)
   enzyme: pyruvate synthase [Clostridium acetobutylicum], encoded by pfoA (Q97GY6); cofactors: thiamine diphosphate; inhibited by coenzyme A
   enzyme: pyruvate-ferredoxin oxidoreductase, gene not recorded (protein pyruvate-ferredoxin oxidoreductase subunit); cofactors: thiamine, an iron-sulfur cluster
   enzyme: pyruvate:ferredoxin oxidoreductase [Hydrogenobacter thermophilus], encoded by porA (Q9LBF9) + porB (Q9LBF8) + porG (Q9LBF7) + porD (Q9LBG0)
   enzyme: pyruvate ferredoxin oxidoreductase, gene not recorded (protein pyruvate ferredoxin oxidoreductase α subunit + pyruvate ferredoxin oxidoreductase β subunit + pyruvate ferredoxin oxidoreductase δ subunit + pyruvate ferredoxin oxidoreductase γ subunit)
   enzyme: pyruvate:ferredoxin oxidoreductase, gene not recorded
   enzyme: pyruvate synthase [Pyrococcus furiosus], encoded by porG, porD, porB, porA
   enzyme: pyruvate synthase [Hydrogenobacter thermophilus], encoded by porE
   enzyme: pyruvate synthase [Methanococcus maripaludis], encoded by porD, porC, porB, porA
   enzyme: pyruvate synthase [Chlamydomonas reinhardtii], encoded by PFR1

Genes (9): ST2300, porA, porB, porC, porD, pfoA, porG, porE, PFR1
